# BirA regulon

Organism: Vibrio harveyi ATCC BAA-1116
Source: RegPrecise 3
Regulator type: Transcription factor
Regulation mode: repressor
Size: 5 genes in 2 operons
Method: comparative genomics reconstruction; positions are relative to the first gene's start codon

Regulated operons:
Operon bioA
  Site: CTGTCAACA-(16)-AGTTTACAT at -73 (score 7.8)
  bioA (VIBHAR_01806): Adenosylmethionine-8-amino-7-oxononanoate aminotransferase (EC 2.6.1.62)
Operon bioB-bioF-bioC-bioD
  Site: ATGTAAACT-(16)-TGTTGACAG at -73 (score 7.8)
  bioB (VIBHAR_01807): Biotin synthase (EC 2.8.1.6)
  bioF (VIBHAR_01808): 8-amino-7-oxononanoate synthase (EC 2.3.1.47)
  bioC (VIBHAR_01809): Biotin synthesis protein bioC
  bioD (VIBHAR_01810): Dethiobiotin synthetase (EC 6.3.3.3)

Biological process: Biotin biosynthesis
Effector: Biotin
Regulator family: BirA
Regulator locus tag: VIBHAR_00240
Regulog: BirA - Vibrionales
